a long chain fatty alcohol
==========================

SwissLipids class SLM:000389184.
Parent class: Fatty alcohols
Formula: HOR
SMILES: O[*]
ChEBI: CHEBI:17135
Lipid structures in the class: 1